MNXR161338: Phospholipid: diacylglycerol acyltransferase (16:1(9Z)/20:5(5Z,8Z,11Z,14Z,17Z)/18:1(9Z))

Reaction: 1,2-Diacyl-sn-glycerol(16:1(9Z)/20:5(5Z,8Z,11Z,14Z,17Z)) + Phosphatidylethanolamine(18:2(9Z,12Z)/18:1(9Z)) = 1-18:2(9Z,12Z)-2-lysophosphatidylethanolamine + Triacylglycerol (16:1(9Z)/20:5(5Z,8Z,11Z,14Z,17Z)/18:1(9Z))
Not balanced or not checked.
Compounds:
- 1,2-Diacyl-sn-glycerol(16:1(9Z)/20:5(5Z,8Z,11Z,14Z,17Z)) (MNXM1091529; biggM:12dgr1619Z205n3)
- Phosphatidylethanolamine(18:2(9Z,12Z)/18:1(9Z)) (MNXM1093892; biggM:pe182n61819Z)
- 1-18:2(9Z,12Z)-2-lysophosphatidylethanolamine (MNXM1091656; biggM:1agpe182)
- Triacylglycerol (16:1(9Z)/20:5(5Z,8Z,11Z,14Z,17Z)/18:1(9Z)) (MNXM1094206; biggM:tag1619Z205n31819Z)

The same reaction in each source database:
- BiGG PLDAGAT_HDE_EPA_OLE_PE_16_c (Phospholipid: diacylglycerol acyltransferase (16:1(9Z)/20:5(5Z,8Z,11Z,14Z,17Z)/18:1(9Z))): 1-18:2(9Z,12Z)-2-lysophosphatidylethanolamine + Triacylglycerol (16:1(9Z)/20:5(5Z,8Z,11Z,14Z,17Z)/18:1(9Z)) = 1,2-Diacyl-sn-glycerol(16:1(9Z)/20:5(5Z,8Z,11Z,14Z,17Z)) + Phosphatidylethanolamine(18:2(9Z,12Z)/18:1(9Z))
